Relations of Homo sapiens LINC02292 in Comparative Toxicogenomics Database, through Pathway Commons

LINC02292 is affected by aflatoxin B1 [PMID 30157460].